# 3-Amino-5-[(4-hydroxyphenyl)methyl]-4,4-dimethylpyrrolidin-2-one
KEGG compound C22330
Also called: AHDP

## Properties
- Formula: C13H18N2O2
- Exact mass: 234.1368
- Mol weight: 234.29

## Reactions
- 3-Amino-5-[(4-hydroxyphenyl)methyl]-4,4-dimethylpyrrolidin-2-one + Oxygen + H2O <=> 5-[(4-Hydroxyphenyl)methyl]-4,4-dimethylpyrrolidine-2,3-dione + Ammonia + Hydrogen peroxide (R12684, EC 1.4.3.26)
- 3-Amino-5-[(4-hydroxyphenyl)methyl]-4,4-dimethylpyrrolidin-2-one + Oxygen <=> 5-[(4-Hydroxyphenyl)methyl]-3-imino-4,4-dimethylpyrrolidin-2-one + Hydrogen peroxide (R12685, EC 1.4.3.26)
- C-Terminal [mycofactocin precursor peptide]-glycyl-3-amino-5-[(4-hydroxyphenyl)methyl]-4,4-dimethylpyrrolidin-2-one + H2O <=> C-Terminal [mycofactocin precursor peptide]-glycine + 3-Amino-5-[(4-hydroxyphenyl)methyl]-4,4-dimethylpyrrolidin-2-one (R12801, EC 3.4.14.14)

## Cross-references
- PubChem: 497619690
